Relations of Homo sapiens SNRPEP2 in Comparative Toxicogenomics Database, through Pathway Commons

SNRPEP2 is affected by bisphenol A [PMID 29275510]; sodium arsenite [PMID 34032870].